OptFlux repository model iOD907: beta-Alanine metabolism
Organism: Kluyveromyces lactis NRRL Y-1140
4 reactions and 6 genes.

reaction | equation | compartment | EC | gene rule | PMID
00624: R09076 C3 (Spermine+Oxygen+H2O=>Spermidine+3-Aminopropanal+Hydrogenperoxide) | C00750 Spermine + C00001 H2O + C00007 Oxygen → C00027_Hydrogen peroxide_H2O2 + C00315 Spermidine + C05665 3-Aminopropanal | cytoplasmic | 1.5.3.16, 1.5.3.17 | FMS1_KLULA_KLLA0E07789g | -
00623: R09077 C3 (Spermidine+Oxygen+H2O=>Putrescine+3-Aminopropanal+Hydrogenperoxide) | C00001 H2O + C00315 Spermidine + C00007 Oxygen → C00027_Hydrogen peroxide_H2O2 + C05665 3-Aminopropanal + C00134 Putrescine | cytoplasmic | 1.5.3.17 | FMS1_KLULA_KLLA0E07789g | -
01657: R00904 C3 (3-Aminopropanal+NAD++H2O=>beta-Alanine+NADH+H+) | C00001 H2O + C00003 NAD+ + C05665 3-Aminopropanal → C00099 beta-Alanine + C00004 NADH + C00080 H+ | cytoplasmic | 1.2.1.19, 1.2.1.3, 1.2.1.5 | ALD2_KLULA_KLLA0D09999g or ALD3_KLULA_KLLA0D10021g or ALD4_KLULA_KLLA0F00440g or ALD5_KLULA_KLLA0C07777g | -
01673: R00924 C3 (Propanoyl-CoA+FAD<=>FADH2+Propenoyl-CoA) | C00016 FAD + C00100 Propanoyl-CoA ⇌ C01352 FADH2 + C00894 Propenoyl-CoA | cytoplasmic | 1.3.8.7 | ACAD11_KLULA_KLLA0E15181g | -

Genes: FMS1_KLULA_KLLA0E07789g, ALD2_KLULA_KLLA0D09999g, ALD3_KLULA_KLLA0D10021g, ALD4_KLULA_KLLA0F00440g, ALD5_KLULA_KLLA0C07777g, ACAD11_KLULA_KLLA0E15181g